EC 3.4.21.101: xanthomonalisin (BRENDA)
Reaction: cleavage of casein
Class: Hydrolases > Acting on peptide bonds (peptidases) > Serine endopeptidases
Synonyms: Carboxyl proteinase, PCP, Xanthomonas aspartic proteinase, Proteinase, Xanthomonas aspartic, Pseudomonas carboxyl proteinase, EC 3.4.23.33, XCP, xanthomonapepsin, sedolisin-B, XSCP, Xanthomonas serine-carboxyl proteinase, Xanthomonas serine-carboxyl peptidase, XSCO

Oda, K.; Sugitani, M.; Fukuhara, K.; Murao, S. Purification and properties of a pepstatin-insensitive carboxyl proteinase from a gram-negative bacterium (1987), Biochim. Biophys. Acta, 923, 463-469.
Organisms: Pseudomonas sp., Pseudomonas sp. No. 101
Substrates and products: Acid-denatured hemoglobin + H2O -> ? [Pseudomonas sp., Pseudomonas sp. No. 101]; casein + H2O -> ? [Pseudomonas sp., Pseudomonas sp. No. 101]
Inhibitors (-): 1,2-epoxy-3-(4-nitrophenoxy)propane [Pseudomonas sp.]; chymostatin (weak) [Pseudomonas sp.]; HgCl2 (slight) [Pseudomonas sp.]; diisopropyl fluorophosphate; EDTA; iodoacetic acid; methyl 2-diazoacetamidohexanoate; not: pepstatin; p-chloromercuribenzenesulfonic acid; phenylmethanesulfonyl fluoride [Pseudomonas sp.]; PCMB (slight) [Pseudomonas sp.]
Post-translational modification: contains less than 0.05% carbohydrate [Pseudomonas sp.]
Subunits: monomer (1 * 43000, SDS-PAGE) [Pseudomonas sp.]
Molecular weight: 42000 Da (gel filtration) [Pseudomonas sp.]; 43000 Da (1 * 43000, SDS-PAGE) [Pseudomonas sp.]
pH optimum: 3 (acid-denatured hemoglobin, casein) [Pseudomonas sp.]
Temperature optimum: 50 °C [Pseudomonas sp.]
pH stability: 4-5.5 (37°C, 15 h, stable) [Pseudomonas sp.]; 4.8 (15 min, stable below 50°C, complete loss of activity at 60°C) [Pseudomonas sp.]
Thermal stability: 37 °C (pH 4.0-5.5, 15 h, stable) [Pseudomonas sp.]; 45 °C (15 min, stable below) [Pseudomonas sp.]; 65 °C (15 min, complete loss of activity) [Pseudomonas sp.]
Purification: strain No. 101 [Pseudomonas sp.]

Oda, K.; Nakazima, T.; Terashita, T.; Suzuki, K.i.; Murao, S. Purification and properties of an S-PI(pepstatin Ac)-insensitive carboxyl proteinase from a Xanthomonas sp. Bacterium (1987), Agric. Biol. Chem., 51, 3073-3080.
Organisms: Xanthomonas sp.
Substrates and products: Acid-denatured hemoglobin + H2O -> ?; casein + H2O -> ?
Metals and ions: no inhibition or activation by divalent cations
Inhibitors (-): 1,2-epoxy-3-(4-nitrophenoxy)propane; Microbial alkaline protease inhibitor alpha (weak); diazoacetyl-DL-norleucine methyl ester; divalent cations; methyl 2-diazoacetamidohexanoate; not: pepstatin; PCMB (slight)
Source tissue: culture filtrate
Post-translational modification: contains less than 0.05% carbohydrate
Subunits: monomer (1 * 41000, SDS-PAGE)
Molecular weight: 40000 Da (gel filtration); 41000 Da (1 * 41000, SDS-PAGE)
pH optimum: 2.7 (casein, acid-denatured hemoglobin)
Temperature optimum: 55 °C
pH stability: 3.5-5.3 (37°C, 20 h, stable)
Thermal stability: 37 °C (pH 3.5-5.3, 20 h, stable); 50 °C (pH 4.8, 15 min, stable below); 60 °C (pH 4.8, 15 min, complete loss of activity)

Oda, K.; Takahashi, T.; Tokuda, Y.; Shibano, Y.; Takahashi, S. Cloning, nucleotide sequence, and expression of an isovaleryl pepstatin-insensitive carboxyl proteinase gene from Pseudomonas sp. 101 (1994), J. Biol. Chem., 269, 26518-26524.
Organisms: Pseudomonas sp., Pseudomonas sp. No. 101
Protein: expression in Escherichia coli [Pseudomonas sp.]
Substrates and products: Lys-Pro-Ala-Asp-Phe-(4-nitro)Phe-Arg-Leu + H2O -> Lys-Pro-Ala-Asp-Phe + (4-nitro)Phe-Arg-Leu [Pseudomonas sp., Pseudomonas sp. No. 101]; Lys-Pro-Ala-Lys-Phe-(4-nitro)Phe-Arg-Leu + H2O -> Lys-Pro-Ala-Lys-Phe + (4-nitro)Phe-Arg-Leu [Pseudomonas sp., Pseudomonas sp. No. 101]
KM: 0.0188 mM for Lys-Pro-Ala-Asp-Phe-(4-nitro)Phe-Arg-Leu (recombinant PCP) [Pseudomonas sp.]; 0.0191 mM for Lys-Pro-Ala-Asp-Phe-(4-nitro)Phe-Arg-Leu (autentic PCP) [Pseudomonas sp.]; 0.0823 mM for Lys-Pro-Ala-Lys-Phe-(4-nitro)Phe-Arg-Leu (recombinant PCP) [Pseudomonas sp.]; 0.0829 mM for Lys-Pro-Ala-Lys-Phe-(4-nitro)Phe-Arg-Leu (autentic PCP) [Pseudomonas sp.]
kcat: 19.2 s-1 for Lys-Pro-Ala-Lys-Phe-(4-nitro)Phe-Arg-Leu (autentic and recombinant PCP) [Pseudomonas sp.]; 20.4 s-1 for Lys-Pro-Ala-Asp-Phe-(4-nitro)Phe-Arg-Leu (autentic and recombinant PCP) [Pseudomonas sp.]
Molecular weight: 61070 Da (calculation from PCP gene, processed and secreted into the periplasm as a 43000 protein, which, under acidic conditions converts to mature PCP) [Pseudomonas sp.]
Cloning: expression in Escherichia coli [Pseudomonas sp.]
Names used: Pseudomonas carboxyl proteinase [Pseudomonas sp.]

Wlodawer, A.; Li, M.; Gustchina, A.; Oyama, H.; Dunn, B.M.; Oda, K. Structural and enzymatic properties of the sedolisin family of serine-carboxyl peptidases (2003), Acta Biochim. Pol., 50, 81-102.
Organisms: Xanthomonas sp.
Metals and ions: Ca2+ (Ca2+-binding site)
Post-translational modification: proteolytic modification (N-terminal propeptide and C-terminal propeptide)
Names used: sedolisin-B; xanthomonapepsin; Xanthomonas serine-carboxyl proteinase; XSCP

Narutaki, S.; Dunn, B.M.; Oda, K. Subsite preferences of pepstatin-insensitive carboxyl proteinases from bacteria (1999), J. Biochem., 125, 75-81.
Organisms: Xanthomonas sp., Xanthomonas sp. T-22
Protein: T-22 [Xanthomonas sp., Xanthomonas sp. T-22]
Substrates and products: Lys-Pro-Ala-Glu-Phe-p-nitrophenylalanine-Arg-Leu + H2O -> Lys-Pro-Ala-Glu-Phe + p-nitrophenylalanine-Arg-Leu [Xanthomonas sp., Xanthomonas sp. T-22]; Lys-Pro-Arg-Glu-Phe-p-nitrophenylalanine-Arg-Leu + H2O -> Lys-Pro-Arg-Glu-Phe + p-nitrophenylalanine-Arg-Leu [Xanthomonas sp., Xanthomonas sp. T-22]; Lys-Pro-Asn-Glu-Phe-p-nitrophenylalanine-Arg-Leu + H2O -> Lys-Pro-Asn-Glu-Phe + p-nitrophenylalanine-Arg-Leu [Xanthomonas sp.]; Lys-Pro-Asp-Glu-Phe-p-nitrophenylalanine-Arg-Leu + H2O -> Lys-Pro-Asp-Glu-Phe + p-nitrophenylalanine-Arg-Leu [Xanthomonas sp.]; Lys-Pro-Gln-Glu-Phe-p-nitrophenylalanine-Arg-Leu + H2O -> Lys-Pro-Gln-Glu-Phe + p-nitrophenylalanine-Arg-Leu [Xanthomonas sp.]; Lys-Pro-Glu-Glu-Phe-p-nitrophenylalanine-Arg-Leu + H2O -> Lys-Pro-Glu-Glu-Phe + p-nitrophenylalanine-Arg-Leu [Xanthomonas sp.]; Lys-Pro-Ile-Ala-Phe-p-nitrophenylalanine-Arg-Leu + H2O -> Lys-Pro-Ile-Ala-Phe + p-nitrophenylalanine-Arg-Leu [Xanthomonas sp.]; Lys-Pro-Ile-Arg-Phe-p-nitrophenylalanine-Arg-Leu + H2O -> Lys-Pro-Ile-Arg-Phe + p-nitrophenylalanine-Arg-Leu [Xanthomonas sp.]; Lys-Pro-Ile-Asn-Phe-p-nitrophenylalanine-Arg-Leu + H2O -> Lys-Pro-Ile-Asn-Phe + p-nitrophenylalanine-Arg-Leu [Xanthomonas sp.]; Lys-Pro-Ile-Asp-Phe-p-nitrophenylalanine-Arg-Leu + H2O -> Lys-Pro-Ile-Asp-Phe + p-nitrophenylalanine-Arg-Leu [Xanthomonas sp.]; Lys-Pro-Ile-Gln-Phe-p-nitrophenylalanine-Arg-Leu + H2O -> Lys-Pro-Ile-Gln-Phe + p-nitrophenylalanine-Arg-Leu [Xanthomonas sp.]; Lys-Pro-Ile-Glu-Phe-p-nitrophenylalanine-Ala-Leu + H2O -> Lys-Pro-Ile-Glu-Phe + p-nitrophenylalanine-Ala-Leu [Xanthomonas sp.]; Lys-Pro-Ile-Glu-Phe-p-nitrophenylalanine-Arg-Ala + H2O -> Lys-Pro-Ile-Glu-Phe + p-nitrophenylalanine-Arg-Ala [Xanthomonas sp.]; Lys-Pro-Ile-Glu-Phe-p-nitrophenylalanine-Arg-Arg + H2O -> Lys-Pro-Ile-Glu-Phe + p-nitrophenylalanine-Arg-Arg [Xanthomonas sp.]; Lys-Pro-Ile-Glu-Phe-p-nitrophenylalanine-Arg-Asp + H2O -> Lys-Pro-Ile-Glu-Phe + p-nitrophenylalanine-Arg-Asp [Xanthomonas sp.]; Lys-Pro-Ile-Glu-Phe-p-nitrophenylalanine-Arg-Ile + H2O -> Lys-Pro-Ile-Glu-Phe + p-nitrophenylalanine-Arg-Ile [Xanthomonas sp.]; Lys-Pro-Ile-Glu-Phe-p-nitrophenylalanine-Arg-Leu + H2O -> Lys-Pro-Ile-Glu-Phe + p-nitrophenylalanine-Arg-Leu [Xanthomonas sp., Xanthomonas sp. T-22]; Lys-Pro-Ile-Glu-Phe-p-nitrophenylalanine-Arg-Phe + H2O -> Lys-Pro-Ile-Glu-Phe + p-nitrophenylalanine-Arg-Phe [Xanthomonas sp.]; Lys-Pro-Ile-Glu-Phe-p-nitrophenylalanine-Arg-Ser + H2O -> Lys-Pro-Ile-Glu-Phe + p-nitrophenylalanine-Arg-Ser [Xanthomonas sp.]; Lys-Pro-Ile-Glu-Phe-p-nitrophenylalanine-Arg-Tyr + H2O -> Lys-Pro-Ile-Glu-Phe + p-nitrophenylalanine-Arg-Tyr [Xanthomonas sp.]; Lys-Pro-Ile-Glu-Phe-p-nitrophenylalanine-Arg-Val + H2O -> Lys-Pro-Ile-Glu-Phe + p-nitrophenylalanine-Arg-Val [Xanthomonas sp.]; Lys-Pro-Ile-Glu-Phe-p-nitrophenylalanine-Asn-Leu + H2O -> Lys-Pro-Ile-Glu-Phe + p-nitrophenylalanine-Asn-Leu [Xanthomonas sp.]; Lys-Pro-Ile-Glu-Phe-p-nitrophenylalanine-Asp-Leu + H2O -> Lys-Pro-Ile-Glu-Phe + p-nitrophenylalanine-Asp-Leu [Xanthomonas sp.]; Lys-Pro-Ile-Glu-Phe-p-nitrophenylalanine-Glu-Leu + H2O -> Lys-Pro-Ile-Glu-Phe + p-nitrophenylalanine-Glu-Leu [Xanthomonas sp.]; Lys-Pro-Ile-Glu-Phe-p-nitrophenylalanine-Ile-Leu + H2O -> Lys-Pro-Ile-Glu-Phe + p-nitrophenylalanine-Ile-Leu [Xanthomonas sp.]; Lys-Pro-Ile-Glu-Phe-p-nitrophenylalanine-Leu-Leu + H2O -> Lys-Pro-Ile-Glu-Phe + p-nitrophenylalanine-Leu-Leu [Xanthomonas sp.]; Lys-Pro-Ile-Glu-Phe-p-nitrophenylalanine-Lys-Leu + H2O -> Lys-Pro-Ile-Glu-Phe + p-nitrophenylalanine-Lys-Leu [Xanthomonas sp.]; Lys-Pro-Ile-Glu-Phe-p-nitrophenylalanine-Ser-Leu + H2O -> Lys-Pro-Ile-Glu-Phe + p-nitrophenylalanine-Ser-Leu [Xanthomonas sp.]; Lys-Pro-Ile-Glu-Phe-p-nitrophenylalanine-Val-Leu + H2O -> Lys-Pro-Ile-Glu-Phe + p-nitrophenylalanine-Val-Leu [Xanthomonas sp.]; Lys-Pro-Ile-His-Phe-p-nitrophenylalanine-Arg-Leu + H2O -> Lys-Pro-Ile-His-Phe + p-nitrophenylalanine-Arg-Leu [Xanthomonas sp.]; Lys-Pro-Ile-Ile-Phe-p-nitrophenylalanine-Arg-Leu + H2O -> Lys-Pro-Ile-Ile-Phe + p-nitrophenylalanine-Arg-Leu [Xanthomonas sp.]
Substrates and products: Lys-Pro-Ile-Leu-Phe-p-nitrophenylalanine-Arg-Leu + H2O -> Lys-Pro-Ile-Leu-Phe + p-nitrophenylalanine-Arg-Leu [Xanthomonas sp.]; Lys-Pro-Ile-Lys-Phe-p-nitrophenylalanine-Arg-Leu + H2O -> Lys-Pro-Ile-Lys-Phe + p-nitrophenylalanine-Arg-Leu [Xanthomonas sp.]; Lys-Pro-Ile-Nle-Phe-p-nitrophenylalanine-Arg-Leu + H2O -> Lys-Pro-Ile-Nle-Phe + p-nitrophenylalanine-Arg-Leu [Xanthomonas sp.]; Lys-Pro-Ile-Pro-Phe-p-nitrophenylalanine-Arg-Leu + H2O -> Lys-Pro-Ile-Pro-Phe + p-nitrophenylalanine-Arg-Leu [Xanthomonas sp.]; Lys-Pro-Ile-Ser-Phe-p-nitrophenylalanine-Arg-Leu + H2O -> Lys-Pro-Ile-Ser-Phe + p-nitrophenylalanine-Arg-Leu [Xanthomonas sp.]; Lys-Pro-Ile-Thr-Phe-p-nitrophenylalanine-Arg-Leu + H2O -> Lys-Pro-Ile-Thr-Phe + p-nitrophenylalanine-Arg-Leu [Xanthomonas sp.]; Lys-Pro-Ile-Val-Phe-p-nitrophenylalanine-Arg-Leu + H2O -> Lys-Pro-Ile-Val-Phe + p-nitrophenylalanine-Arg-Leu [Xanthomonas sp.]; Lys-Pro-Leu-Glu-Phe-p-nitrophenylalanine-Arg-Leu + H2O -> Lys-Pro-Leu-Glu-Phe + p-nitrophenylalanine-Arg-Leu [Xanthomonas sp.]; Lys-Pro-Lys-Glu-Phe-p-nitrophenylalanine-Arg-Leu + H2O -> Lys-Pro-Lys-Glu-Phe + p-nitrophenylalanine-Arg-Leu [Xanthomonas sp.]; Lys-Pro-Phe-Glu-Phe-p-nitrophenylalanine-Arg-Leu + H2O -> Lys-Pro-Phe-Glu-Phe + p-nitrophenylalanine-Arg-Leu [Xanthomonas sp.]; Lys-Pro-Ser-Glu-Phe-p-nitrophenylalanine-Arg-Leu + H2O -> Lys-Pro-Ser-Glu-Phe + p-nitrophenylalanine-Arg-Leu [Xanthomonas sp., Xanthomonas sp. T-22]; Lys-Pro-Thr-Glu-Phe-p-nitrophenylalanine-Arg-Leu + H2O -> Lys-Pro-Thr-Glu-Phe + p-nitrophenylalanine-Arg-Leu [Xanthomonas sp.]; Lys-Pro-Tyr-Glu-Phe-p-nitrophenylalanine-Arg-Leu + H2O -> Lys-Pro-Tyr-Glu-Phe + p-nitrophenylalanine-Arg-Leu [Xanthomonas sp.]; Lys-Pro-Val-Glu-Phe-p-nitrophenylalanine-Arg-Leu + H2O -> Lys-Pro-Val-Glu-Phe + p-nitrophenylalanine-Arg-Leu [Xanthomonas sp.]; the best substrate of the type Lys-Pro-Ile(P3)-Glu(P2)-Phe-/-p-nitrophenylalanine-Arg(P2')-Leu(P3') has an Ala replacement at the P3 position and preferres such charged amino acid residue as Glu, Asp, Arg, or Lys at the P2' position [Xanthomonas sp., Xanthomonas sp. T-22]
Inhibitors (-): not inhibited by pepstatin. The hydrophilic nature of the S2' subsite appears to be a distinguishing feature of pepstatin-insensitive carboxyl proteinases [Xanthomonas sp.]
KM: 0.00214 mM for Lys-Pro-Ile-Leu-Phe-p-nitrophenylalanine-Arg-Leu (pH 3.5, 37°C) [Xanthomonas sp.]; 0.00224 mM for Lys-Pro-Tyr-Glu-Phe-p-nitrophenylalanine-Arg-Leu (pH 3.5, 37°C) [Xanthomonas sp.]; 0.0026 mM for Lys-Pro-Ile-Asp-Phe-p-nitrophenylalanine-Arg-Leu (pH 3.5, 37°C) [Xanthomonas sp.]; 0.0039 mM for Lys-Pro-Ser-Glu-Phe-p-nitrophenylalanine-Arg-Leu (pH 3.5, 37°C) [Xanthomonas sp.]; 0.00445 mM for Lys-Pro-Ile-Val-Phe-p-nitrophenylalanine-Arg-Leu (pH 3.5, 37°C) [Xanthomonas sp.]; 0.00451 mM for Lys-Pro-Ile-Thr-Phe-p-nitrophenylalanine-Arg-Leu (pH 3.5, 37°C) [Xanthomonas sp.]; 0.005 mM for Lys-Pro-Ile-Ala-Phe-p-nitrophenylalanine-Arg-Leu (pH 3.5, 37°C) [Xanthomonas sp.]; 0.00523 mM for Lys-Pro-Ile-Ser-Phe-p-nitrophenylalanine-Arg-Leu (pH 3.5, 37°C) [Xanthomonas sp.]; 0.00531 mM for Lys-Pro-Ile-Asn-Phe-p-nitrophenylalanine-Arg-Leu (pH 3.5, 37°C) [Xanthomonas sp.]; 0.00532 mM for Lys-Pro-Ile-Glu-Phe-p-nitrophenylalanine-Arg-Val (pH 3.5, 37°C) [Xanthomonas sp.]; 0.00605 mM for Lys-Pro-Ala-Glu-Phe-p-nitrophenylalanine-Arg-Leu (pH 3.5, 37°C) [Xanthomonas sp.]; 0.0063 mM for Lys-Pro-Ile-Glu-Phe-p-nitrophenylalanine-Arg-Arg (pH 3.5, 37°C) [Xanthomonas sp.]; 0.0071 mM for Lys-Pro-Thr-Glu-Phe-p-nitrophenylalanine-Arg-Leu (pH 3.5, 37°C) [Xanthomonas sp.]; 0.00716 mM for Lys-Pro-Ile-Ile-Phe-p-nitrophenylalanine-Arg-Leu (pH 3.5, 37°C) [Xanthomonas sp.]; 0.00746 mM for Lys-Pro-Ile-Glu-Phe-p-nitrophenylalanine-Arg-Phe (pH 3.5, 37°C) [Xanthomonas sp.]; 0.00763 mM for Lys-Pro-Ile-Glu-Phe-p-nitrophenylalanine-Arg-Ala (pH 3.5, 37°C) [Xanthomonas sp.]; 0.00782 mM for Lys-Pro-Ile-Pro-Phe-p-nitrophenylalanine-Arg-Leu (pH 3.5, 37°C) [Xanthomonas sp.]; 0.00824 mM for Lys-Pro-Ile-Glu-Phe-p-nitrophenylalanine-Arg-Ile (pH 3.5, 37°C) [Xanthomonas sp.]; 0.00932 mM for Lys-Pro-Arg-Glu-Phe-p-nitrophenylalanine-Arg-Leu (pH 3.5, 37°C) [Xanthomonas sp.]; 0.00944 mM for Lys-Pro-Ile-Glu-Phe-p-nitrophenylalanine-Arg-Tyr (pH 3.5, 37°C) [Xanthomonas sp.]; 0.00977 mM for Lys-Pro-Ile-Glu-Phe-p-nitrophenylalanine-Ile-Leu (pH 3.5, 37°C) [Xanthomonas sp.]; 0.00982 mM for Lys-Pro-Ile-Glu-Phe-p-nitrophenylalanine-Arg-Ser (pH 3.5, 37°C) [Xanthomonas sp.]; 0.00995 mM for Lys-Pro-Val-Glu-Phe-p-nitrophenylalanine-Arg-Leu (pH 3.5, 37°C) [Xanthomonas sp.]; 0.00995 mM for Lys-Pro-Ile-Glu-Phe-p-nitrophenylalanine-Arg-Asp (pH 3.5, 37°C) [Xanthomonas sp.]; 0.0101 mM for Lys-Pro-Ile-His-Phe-p-nitrophenylalanine-Arg-Leu (pH 3.5, 37°C) [Xanthomonas sp.]; 0.0105 mM for Lys-Pro-Phe-Glu-Phe-p-nitrophenylalanine-Arg-Leu (pH 3.5, 37°C) [Xanthomonas sp.]; 0.0106 mM for Lys-Pro-Ile-Glu-Phe-p-nitrophenylalanine-Arg-Leu (pH 3.5, 37°C) [Xanthomonas sp.]; 0.0114 mM for Lys-Pro-Leu-Glu-Phe-p-nitrophenylalanine-Arg-Leu (pH 3.5, 37°C) [Xanthomonas sp.]; 0.0115 mM for Lys-Pro-Asn-Glu-Phe-p-nitrophenylalanine-Arg-Leu (pH 3.5, 37°C) [Xanthomonas sp.]; 0.012 mM for Lys-Pro-Glu-Glu-Phe-p-nitrophenylalanine-Arg-Leu (pH 3.5, 37°C) [Xanthomonas sp.]; 0.0126 mM for Lys-Pro-Ile-Gln-Phe-p-nitrophenylalanine-Arg-Leu (pH 3.5, 37°C) [Xanthomonas sp.]; 0.013 mM for Lys-Pro-Gln-Glu-Phe-p-nitrophenylalanine-Arg-Leu (pH 3.5, 37°C) [Xanthomonas sp.]; 0.0135 mM for Lys-Pro-Ile-Arg-Phe-p-nitrophenylalanine-Arg-Leu (pH 3.5, 37°C) [Xanthomonas sp.]; 0.0138 mM for Lys-Pro-Ile-Glu-Phe-p-nitrophenylalanine-Val-Leu (pH 3.5, 37°C) [Xanthomonas sp.]; 0.0139 mM for Lys-Pro-Asp-Glu-Phe-p-nitrophenylalanine-Arg-Leu (pH 3.5, 37°C) [Xanthomonas sp.]; 0.0158 mM for Lys-Pro-Ile-Glu-Phe-p-nitrophenylalanine-Lys-Leu (pH 3.5, 37°C) [Xanthomonas sp.]; 0.0164 mM for Lys-Pro-Ile-Glu-Phe-p-nitrophenylalanine-Ser-Leu (pH 3.5, 37°C) [Xanthomonas sp.]; 0.0173 mM for Lys-Pro-Ile-Lys-Phe-p-nitrophenylalanine-Arg-Leu (pH 3.5, 37°C) [Xanthomonas sp.]; 0.0174 mM for Lys-Pro-Ile-Glu-Phe-p-nitrophenylalanine-Ala-Leu (pH 3.5, 37°C) [Xanthomonas sp.]; 0.0183 mM for Lys-Pro-Lys-Glu-Phe-p-nitrophenylalanine-Arg-Leu (pH 3.5, 37°C) [Xanthomonas sp.]; 0.0183 mM for Lys-Pro-Ile-Glu-Phe-p-nitrophenylalanine-Asn-Leu (pH 3.5, 37°C) [Xanthomonas sp.]; 0.0213 mM for Lys-Pro-Ile-Glu-Phe-p-nitrophenylalanine-Asp-Leu (pH 3.5, 37°C) [Xanthomonas sp.]
KM: 0.0217 mM for Lys-Pro-Ile-Glu-Phe-p-nitrophenylalanine-Glu-Leu (pH 3.5, 37°C) [Xanthomonas sp.]; 0.0283 mM for Lys-Pro-Ile-Glu-Phe-p-nitrophenylalanine-Leu-Leu (pH 3.5, 37°C) [Xanthomonas sp.]; 0.0662 mM for Lys-Pro-Ile-Nle-Phe-p-nitrophenylalanine-Arg-Leu (pH 3.5, 37°C) [Xanthomonas sp.]
kcat: 0.037-0.23 s-1 for Lys-Pro-Ala-Glu-Phe-p-nitrophenylalanine-Arg-Leu (pH 3.5, 37°C) [Xanthomonas sp.]; 0.04-1.97 s-1 for Lys-Pro-Ile-Glu-Phe-p-nitrophenylalanine-Val-Leu (pH 3.5, 37°C) [Xanthomonas sp.]; 0.8 s-1 for Lys-Pro-Ile-Asn-Phe-p-nitrophenylalanine-Arg-Leu (pH 3.5, 37°C) [Xanthomonas sp.]; 0.97 s-1 for Lys-Pro-Ile-Lys-Phe-p-nitrophenylalanine-Arg-Leu (pH 3.5, 37°C) [Xanthomonas sp.]; 1.1 s-1 for Lys-Pro-Ile-Ile-Phe-p-nitrophenylalanine-Arg-Leu (pH 3.5, 37°C) [Xanthomonas sp.]; 1.4 s-1 for Lys-Pro-Ile-Glu-Phe-p-nitrophenylalanine-Ala-Leu (pH 3.5, 37°C) [Xanthomonas sp.]; 1.6 s-1 for Lys-Pro-Ile-Glu-Phe-p-nitrophenylalanine-Arg-Ser (pH 3.5, 37°C) [Xanthomonas sp.]; 2.2 s-1 for Lys-Pro-Gln-Glu-Phe-p-nitrophenylalanine-Arg-Leu (pH 3.5, 37°C) [Xanthomonas sp.]; 2.6 s-1 for Lys-Pro-Phe-Glu-Phe-p-nitrophenylalanine-Arg-Leu (pH 3.5, 37°C) [Xanthomonas sp.]; 3.4 s-1 for Lys-Pro-Ser-Glu-Phe-p-nitrophenylalanine-Arg-Leu (pH 3.5, 37°C) [Xanthomonas sp.]; 6 s-1 for Lys-Pro-Ile-Pro-Phe-p-nitrophenylalanine-Arg-Leu (pH 3.5, 37°C) [Xanthomonas sp.]; 8.45 s-1 for Lys-Pro-Tyr-Glu-Phe-p-nitrophenylalanine-Arg-Leu (pH 3.5, 37°C) [Xanthomonas sp.]; 8.57 s-1 for Lys-Pro-Ile-Glu-Phe-p-nitrophenylalanine-Val-Leu (pH 3.5, 37°C) [Xanthomonas sp.]; 15.3 s-1 for Lys-Pro-Leu-Glu-Phe-p-nitrophenylalanine-Arg-Leu (pH 3.5, 37°C) [Xanthomonas sp.]; 15.5 s-1 for Lys-Pro-Ile-Glu-Phe-p-nitrophenylalanine-Arg-Arg (pH 3.5, 37°C) [Xanthomonas sp.]; 15.9 s-1 for Lys-Pro-Ile-Val-Phe-p-nitrophenylalanine-Arg-Leu (pH 3.5, 37°C) [Xanthomonas sp.]; 16.1 s-1 for Lys-Pro-Ile-Glu-Phe-p-nitrophenylalanine-Ile-Leu (pH 3.5, 37°C) [Xanthomonas sp.]; 16.6 s-1 for Lys-Pro-Ile-Lys-Phe-p-nitrophenylalanine-Arg-Leu (pH 3.5, 37°C) [Xanthomonas sp.]; 16.8 s-1 for Lys-Pro-Ile-Leu-Phe-p-nitrophenylalanine-Arg-Leu (pH 3.5, 37°C) [Xanthomonas sp.]; 16.9 s-1 for Lys-Pro-Ile-His-Phe-p-nitrophenylalanine-Arg-Leu (pH 3.5, 37°C) [Xanthomonas sp.]; 18.1 s-1 for Lys-Pro-Asp-Glu-Phe-p-nitrophenylalanine-Arg-Leu (pH 3.5, 37°C) [Xanthomonas sp.]; 18.6 s-1 for Lys-Pro-Ile-Asp-Phe-p-nitrophenylalanine-Arg-Leu (pH 3.5, 37°C) [Xanthomonas sp.]; 19.4 s-1 for Lys-Pro-Ile-Ile-Phe-p-nitrophenylalanine-Arg-Leu (pH 3.5, 37°C) [Xanthomonas sp.]; 20-50 s-1 for Lys-Pro-Ile-Glu-Phe-p-nitrophenylalanine-Asp-Leu (pH 3.5, 37°C) [Xanthomonas sp.]; 23.1 s-1 for Lys-Pro-Ile-His-Phe-p-nitrophenylalanine-Arg-Leu (pH 3.5, 37°C) [Xanthomonas sp.]; 24.7 s-1 for Lys-Pro-Ile-Glu-Phe-p-nitrophenylalanine-Arg-Ala (pH 3.5, 37°C) [Xanthomonas sp.]; 26.7 s-1 for Lys-Pro-Ile-Glu-Phe-p-nitrophenylalanine-Arg-Phe (pH 3.5, 37°C) [Xanthomonas sp.]; 26.9 s-1 for Lys-Pro-Ile-Val-Phe-p-nitrophenylalanine-Arg-Leu (pH 3.5, 37°C) [Xanthomonas sp.]; 27.3 s-1 for Lys-Pro-Ile-Glu-Phe-p-nitrophenylalanine-Arg-Ile (pH 3.5, 37°C) [Xanthomonas sp.]; 27.6 s-1 for Lys-Pro-Ile-Glu-Phe-p-nitrophenylalanine-Arg-Tyr (pH 3.5, 37°C) [Xanthomonas sp.]; 28.1 s-1 for Lys-Pro-Val-Glu-Phe-p-nitrophenylalanine-Arg-Leu (pH 3.5, 37°C) [Xanthomonas sp.]; 30.5 s-1 for Lys-Pro-Ile-Thr-Phe-p-nitrophenylalanine-Arg-Leu (pH 3.5, 37°C) [Xanthomonas sp.]; 30.9 s-1 for Lys-Pro-Ile-Glu-Phe-p-nitrophenylalanine-Arg-Val (pH 3.5, 37°C) [Xanthomonas sp.]; 31 s-1 for Lys-Pro-Ile-Glu-Phe-p-nitrophenylalanine-Leu-Leu (pH 3.5, 37°C) [Xanthomonas sp.]; 32.7 s-1 for Lys-Pro-Ile-Glu-Phe-p-nitrophenylalanine-Asn-Leu (pH 3.5, 37°C) [Xanthomonas sp.]; 34 s-1 for Lys-Pro-Glu-Glu-Phe-p-nitrophenylalanine-Arg-Leu (pH 3.5, 37°C) [Xanthomonas sp.]; 35.7 s-1 for Lys-Pro-Ile-Asn-Phe-p-nitrophenylalanine-Arg-Leu (pH 3.5, 37°C) [Xanthomonas sp.]; 36.7 s-1 for Lys-Pro-Ser-Glu-Phe-p-nitrophenylalanine-Arg-Leu (pH 3.5, 37°C) [Xanthomonas sp.]; 37 s-1 for Lys-Pro-Thr-Glu-Phe-p-nitrophenylalanine-Arg-Leu (pH 3.5, 37°C) [Xanthomonas sp.]; 38.3 s-1 for Lys-Pro-Asn-Glu-Phe-p-nitrophenylalanine-Arg-Leu (pH 3.5, 37°C) [Xanthomonas sp.]; 39.8 s-1 for Lys-Pro-Ile-Nle-Phe-p-nitrophenylalanine-Arg-Leu (pH 3.5, 37°C) [Xanthomonas sp.]; 40.4 s-1 for Lys-Pro-Ile-Glu-Phe-p-nitrophenylalanine-Ser-Leu (pH 3.5, 37°C) [Xanthomonas sp.]
kcat: 43.3 s-1 for Lys-Pro-Ile-Arg-Phe-p-nitrophenylalanine-Arg-Leu (pH 3.5, 37°C) [Xanthomonas sp.]; 43.7 s-1 for Lys-Pro-Ile-Glu-Phe-p-nitrophenylalanine-Lys-Leu (pH 3.5, 37°C) [Xanthomonas sp.]; 48.8 s-1 for Lys-Pro-Ile-Gln-Phe-p-nitrophenylalanine-Arg-Leu (pH 3.5, 37°C) [Xanthomonas sp.]; 56.8 s-1 for Lys-Pro-Ile-Ser-Phe-p-nitrophenylalanine-Arg-Leu (pH 3.5, 37°C) [Xanthomonas sp.]; 57.3 s-1 for Lys-Pro-Phe-Glu-Phe-p-nitrophenylalanine-Arg-Leu (pH 3.5, 37°C) [Xanthomonas sp.]; 57.9 s-1 for Lys-Pro-Ile-Pro-Phe-p-nitrophenylalanine-Arg-Leu (pH 3.5, 37°C) [Xanthomonas sp.]; 60.5 s-1 for Lys-Pro-Ile-Ala-Phe-p-nitrophenylalanine-Arg-Leu (pH 3.5, 37°C) [Xanthomonas sp.]; 62.4 s-1 for Lys-Pro-Glu-Glu-Phe-p-nitrophenylalanine-Arg-Leu (pH 3.5, 37°C) [Xanthomonas sp.]; 71.3 s-1 for Lys-Pro-Ile-Glu-Phe-p-nitrophenylalanine-Arg-Ser (pH 3.5, 37°C) [Xanthomonas sp.]; 73.9 s-1 for Lys-Pro-Gln-Glu-Phe-p-nitrophenylalanine-Arg-Leu (pH 3.5, 37°C) [Xanthomonas sp.]; 79.4 s-1 for Lys-Pro-Ala-Glu-Phe-p-nitrophenylalanine-Arg-Leu (pH 3.5, 37°C) [Xanthomonas sp.]; 87.9 s-1 for Lys-Pro-Ile-Glu-Phe-p-nitrophenylalanine-Asp-Leu (pH 3.5, 37°C) [Xanthomonas sp.]; 96.4 s-1 for Lys-Pro-Lys-Glu-Phe-p-nitrophenylalanine-Arg-Leu (pH 3.5, 37°C) [Xanthomonas sp.]; 101 s-1 for Lys-Pro-Ile-Glu-Phe-p-nitrophenylalanine-Arg-Asp (pH 3.5, 37°C) [Xanthomonas sp.]; 102 s-1 for Lys-Pro-Ile-Glu-Phe-p-nitrophenylalanine-Arg-Leu (pH 3.5, 37°C) [Xanthomonas sp.]; 105 s-1 for Lys-Pro-Arg-Glu-Phe-p-nitrophenylalanine-Arg-Leu (pH 3.5, 37°C) [Xanthomonas sp.]; 189 s-1 for Lys-Pro-Ile-Glu-Phe-p-nitrophenylalanine-Glu-Leu (pH 3.5, 37°C) [Xanthomonas sp.]
Names used: XCP [Xanthomonas sp.]

Oyama, H.; Abe, S.I.; Ushiyama, S.; Takahashi, S.; Oda, K. Identification of catalytic residues of pepstatin-insensitive carboxyl proteinases from prokaryotes by site-directed mutagenesis (1999), J. Biol. Chem., 274, 27815-27822.
Organisms: Xanthomonas sp.
Substrates and products: casein + H2O -> ?; Lys-Pro-Ala-Leu-Phe-p-nitrophenylalanine-Arg-Leu + H2O -> Lys-Pro-Ala-Leu-Phe + p-nitrophenylalanine-Arg-Leu
KM: 0.0058 mM for Lys-Pro-Ala-Leu-Phe-p-nitrophenylalanine-Arg-Leu (pH 3.5, 37°C, mutant enzyme DELTA192); 0.0111 mM for Lys-Pro-Ala-Leu-Phe-p-nitrophenylalanine-Arg-Leu (pH 3.5, 37°C, mutant enzyme E230A); 0.0188 mM for Lys-Pro-Ala-Leu-Phe-p-nitrophenylalanine-Arg-Leu (pH 3.5, 37°C, mutant enzyme E235A)
kcat: 0.3 s-1 for Lys-Pro-Ala-Leu-Phe-p-nitrophenylalanine-Arg-Leu (pH 3.5, 37°C, mutant enzyme E235A); 0.9 s-1 for Lys-Pro-Ala-Leu-Phe-p-nitrophenylalanine-Arg-Leu (pH 3.5, 37°C, mutant enzyme DELTA192); 21.8 s-1 for Lys-Pro-Ala-Leu-Phe-p-nitrophenylalanine-Arg-Leu (pH 3.5, 37°C, mutant enzyme E230A); 34.9 s-1 for Lys-Pro-Ala-Leu-Phe-p-nitrophenylalanine-Arg-Leu (pH 3.5, 37°C, mutant enzyme E235A); 68.4 s-1 for Lys-Pro-Ala-Leu-Phe-p-nitrophenylalanine-Arg-Leu (pH 3.5, 37°C, mutant enzyme DELTA192)
Variants: D348A (production of a 64000 Da precursor protein which is not processed to active enzymes under acidic conditions, no catalytic acticity detected); DELTA192 (pro-region mutant enzyme); S169A (production of a 64000 Da precursor protein which is not processed to active enzymes under acidic conditions, no catalytic acticity detected); S79A (production of a 64000 Da precursor protein which is not processed to active enzymes under acidic conditions, no catalytic acticity detected)
Cloning: expression in Escherichia coli
Purification: recombinant mutant enzymes S79A, S169A and D348A
Names used: XCP

Oda, K. Sedolisin-B (2004), Handbook of proteolytic enzymes (Barrett, A. J. , Rawlings, N. D. , Woessner, J. F. , eds. ) Academic Press, 2, 1888-1889.
Organisms: Xanthomonas sp., Xanthomonas sp. T-22
Protein: Q60106 (T-22) [Xanthomonas sp., Xanthomonas sp. T-22]
Substrates and products: Acid-denatured hemoglobin + H2O -> ? [Xanthomonas sp., Xanthomonas sp. T-22]; casein + H2O -> ? [Xanthomonas sp., Xanthomonas sp. T-22]; Lys-Pro-Ala-Asp-Phe-(4-nitro)Phe-Arg-Leu + H2O -> Lys-Pro-Ala-Asp-Phe + (4-nitro)Phe-Arg-Leu (pH 3.5, 37°C) [Xanthomonas sp., Xanthomonas sp. T-22]; [protein]-3-O-(alpha-D-GlcNAc-(1->4)-beta-D-GlcA-(1->3)-beta-D-Gal-(1->3)-beta-D-Gal-(1->4)-beta-D-Xyl)-L-serine + H2O -> ? [Xanthomonas sp., Xanthomonas sp. T-22]
Inhibitors (-): isovaleryl-tyrosyl-leucyl-tyrosinal (tyrostatin) [Xanthomonas sp.]; no inhibition by pepstatin, 2,3-diamino naphthalene and 1,2-Epoxy-3-(p-nitrophenoxy)propane [Xanthomonas sp.]
Ki: 0.0000021 mM for isovaleryl-tyrosyl-leucyl-tyrosinal [Xanthomonas sp.]
KM: 0.0036 mM for 1-(4-methoxyphenyl)-2-methyl-3-nitro-1-H-indol-6-ol (pH3.5, 37°C) [Xanthomonas sp.]
kcat: 52.2 s-1 for 1-(4-methoxyphenyl)-2-methyl-3-nitro-1-H-indol-6-ol (pH3.5, 37°C) [Xanthomonas sp.]
Subunits: dimer (2 * 41000, SDS-PAGE) [Xanthomonas sp.]
Molecular weight: 41000 Da (2 * 41000, SDS-PAGE) [Xanthomonas sp.]; 84000 Da (recombinant protein from Escherichia coli) [Xanthomonas sp.]
pH optimum: 2.7 (for casein digestion) [Xanthomonas sp.]
pI: 4 [Xanthomonas sp.]
Cloning: expression in Escherichia coli [Xanthomonas sp.]
Names used: sedolisin-B [Xanthomonas sp.]; Xanthomonas serine-carboxyl peptidase [Xanthomonas sp.]; XSCO [Xanthomonas sp.]